Organism: Escherichia coli O1:K1 / APEC

Sub-pathway: dUMP from dCTP (dUTP route)
Step 1 of 2: dCTP deaminase, gene dcd (Ecok1_19670), UniProt A1ACS1, EC 3.5.4.13
  dCTP + H2O + H(+) = dUTP + NH4(+) [RHEA:22680]
  Function: Catalyzes the deamination of dCTP to dUTP.
  Evidence for the pathway: by sequence model
Step 2 of 2: Deoxyuridine 5'-triphosphate nucleotidohydrolase, gene dut (Ecok1_36170), UniProt A1AHH1, EC 3.6.1.23
  dUTP + H2O = dUMP + diphosphate + H(+) [RHEA:10248]
  Cofactors: Mg(2+)
  Function: This enzyme is involved in nucleotide metabolism: it produces dUMP, the immediate precursor of thymidine nucleotides and it decreases the intracellular concentration of dUTP so that uracil cannot be incorporated into DNA.
  Evidence for the pathway: by sequence model

Pathway: dUMP biosynthesis (pyrimidine metabolism) in Escherichia coli O1:K1 / APEC.
